Organism: Homo sapiens

Subunits:
Potassium voltage-gated channel subfamily D member 3 (KCND3, UniProt Q9UK17). Pore-forming (alpha) subunit of voltage-gated rapidly inactivating A-type potassium channels. May contribute to I(To) current in heart and I(Sa) current in neurons. Channel properties are modulated by interactions with other alpha subunits and with regulatory subunits
Kv channel-interacting protein 2 (KCNIP2, UniProt Q9NS61). Regulatory subunit of Kv4/D (Shal)-type voltage-gated rapidly inactivating A-type potassium channels. Probably modulates channels density, inactivation kinetics and rate of recovery from inactivation in a calcium-dependent and isoform-specific manner. In vitro, modulates KCND2/Kv4.2 and KCND3/Kv4.3 currents. Involved in KCND2 and KCND3 trafficking to the cell surface

Transport:
Potassium: Cardiomyocyte, Cytosol => Extracellular Space; transporter in Cardiomyocyte, Cell Membrane

Enzyme or complex: Voltage-gated rapidly activating transient outward delayed rectifying potassium channel (IKto)